small nucleolar RNA SNORD77/80
KEGG ortholog K14886
Symbol: SNORD77_80, U77_80, SNR60

Functional classification
KEGG Orthology (KO) > Brite Hierarchies > Protein families: genetic information processing > Ribosome biogenesis
KEGG Orthology (KO) > Brite Hierarchies > RNA family > Non-coding RNAs
Ribosome biogenesis > Related small nucleolar RNAs > Box C/D snoRNAs > SnoRNAs act as guides for 2'-O-ribose methylation
Non-coding RNAs > Small nucleolar RNA

Genes in model organisms
Homo sapiens (human): SNORD77B, 124900366, 124900367, 124900502, SNORD80, SNORD77
Mus musculus (house mouse): Snord80
Saccharomyces cerevisiae (budding yeast): SNR60
Arabidopsis thaliana (thale cress): AT3G24612, AT4G13245
Rattus norvegicus (rat): 120096386

References
Tycowski KT et al. Guide RNAs with 5' caps and novel box C/D snoRNA-like domains for modification of snRNAs in metazoa. Curr Biol 14:1985-95 (2004) doi:10.1016/j.cub.2004.11.003
Creamer TJ et al. Transcriptome-wide binding sites for components of the Saccharomyces cerevisiae non-poly(A) termination pathway: Nrd1, Nab3, and Sen1. PLoS Genet 7:e1002329 (2011) doi:10.1371/journal.pgen.1002329
